NHEJ (NHEJ secondary complex)
Signalling relations curated in SPIKE. Organism: Homo sapiens.

- Complex with members: NHEJ1, LIG4, XRCC4